P2RY4 (Homo sapiens): relations recorded in Comparative Toxicogenomics Database
Pathway Commons computed the links between genes from records about chemicals. Many just mean that two genes share a chemical or a treatment in the cited papers.

P2RY4 changes the state of ALG2 [PMID 12694404, 18997320]; ALOX5 [PMID 7577949, 12694404]; ALPP [PMID 12694404, 16815919]; ANXA5 [PMID 11578147, 12694404, 16076491]; AOC1 [PMID 12072962, 12694404]; BID [PMID 12694404, 19284563]; CALM1 [PMID 12694404, 15381065, 15628869]; CAPN1 [PMID 12694404, 31398423]; CASR [PMID 12694404]; CDK5R1 [PMID 12694404, 18242949]; CP [PMID 12694404, 17242517]; F8 [PMID 11513607, 12694404]; GABBR1 [PMID 12694404, 15627515]; GABBR2 [PMID 12694404, 15627515]; GAST [PMID 9277405, 12694404]; IL1B [PMID 12694404, 21320518]; IL2 [PMID 12694404, 21320518]; ITGB1BP2 [PMID 12694404, 23184943]; ITIH1 [PMID 12694404, 16768462]; ITIH2 [PMID 12694404, 16768462]; MARCO [PMID 12694404, 18836211]; MGP [PMID 12694404, 18369157]; MMP2 [PMID 12694404, 22314268]; MMP9 [PMID 12694404, 22314268]; OCLN [PMID 11054866, 12694404].
P2RY4 changes the state of PCDH19 [PMID 12694404, 18469813]; PRL [PMID 6197504, 12694404]; PRLR [PMID 6197504, 12694404]; PTK2 [PMID 10640419, 11054866, 12694404, 29803841]; RYR1 [PMID 12694404, 15381065, 15628869]; S100A13 [PMID 12694404, 16766622]; S100A2 [PMID 12694404, 17239974]; S100A8 [PMID 12694404, 17050004]; S100A9 [PMID 12694404, 17050004]; SOD1 [PMID 12694404]; SUGT1 [PMID 12694404, 23184943]; TJP1 [PMID 11054866, 12694404]; TNFAIP6 [PMID 12694404, 16768462]; TNNC1 [PMID 12694404, 18212018]; UMOD [PMID 12694404, 35263610]; WNT5A [PMID 12694404, 24658506].
P2RY4 controls production of Ca ++ [PMID 12694404].
P2RY4 is affected by CGP 52608 [PMID 28238834]; N-(3-oxododecanoyl)homoserine lactone [PMID 10496880]; N-butyryl-L-homoserine lactone [PMID 10496880]; benzo[a]pyrene [PMID 22316170, 27901495]; disodium selenite [PMID 18175754]; fonofos [PMID 22847954]; parathion [PMID 22847954]; terbufos [PMID 22847954]; trichloroethene [PMID 12694404]; valproic acid [PMID 29154799].
P2RY4 is in a complex with RORA.